# Globoside GlcNAcGb3Cer (t18:0)

SwissLipids class SLM:000758246.
Synonyms: beta-D-GlcNAc-(1->3)-alpha-D-Gal-(1->4)-beta-D-Gal-(1->4)-beta-D-Glc-(1<->1')-ceramide(t18:0)
Parent class: Globoside GlcNAcGb3Cer
Formula: C45H81N2O24R
SMILES: [C@H]([C@@H]([C@@H](CCCCCCCCCCCCCC)O)O)(NC(=O)*)CO[C@@H]1O[C@@H]([C@@H](O[C@@H]2O[C@@H]([C@H](O[C@@H]3[C@@H]([C@@H](O[C@H]4[C@@H]([C@H]([C@H](O)[C@H](O4)CO)O)NC(C)=O)[C@H]([C@H](O3)CO)O)O)[C@@H]([C@H]2O)O)CO)[C@@H]([C@H]1O)O)CO
ChEBI: CHEBI:141183
Lipid structures in the class: 85